COQ9: pathway-derived functional interactions
Reactome functional interaction network. Organism: Homo sapiens.

COQ9 acts on [activation, same complex] COQ3, COQ4, COQ5.
COQ9 acts on and is acted on by [activation, same complex] COQ6.
COQ9 is acted on by [activation, same complex, same reaction] COQ8A, COQ8B.
COQ9 is functionally linked, without direction, to [same complex, same reaction] COQ7.